MNXR186177: reaction in the MetaNetX namespace

Reaction: 3,7-bis(2-carboxyethyl)-2,8,13,18-tetramethyl-12,17-divinylbilin-1,19(21H,24H)-dione + Fe(2+) + carbon monoxide(1+) + 3 Acceptor + 3 H2O = 3 a reduced two electron carrier + 3 O2 + Heme
Not balanced or not checked.

The same reaction in each source database:
- ModelSEED rxn45227: 3 O2 + Heme + 2 H+ + 3 Donor-H2 = 3 H2O + CO + Fe+2 + 3 Acceptor + 3,7-bis(2-carboxyethyl)-2,8,13,18-tetramethyl-12,17-divinylbilin-1,19(21H,24H)-dione
